D-Glucose 6-phosphate = D-Fructose 6-phosphate ( Glycolysis and Gluconeogenesis )

Organism: Homo sapiens
Source: INOH (Pathway Commons 12) MI0035703

Steps:

Step 1. Isomerization
D-Glucose 6-phosphate <=> D-Fructose 6-phosphate
Takes place in: cell
Catalyst: GPI
Where:
  D-Glucose 6-phosphate = D-glucopyranose 6-phosphate
Follows, from another pathway: D-Glucose 1-phosphate = D-Glucose 6-phosphate ( Glycolysis and Gluconeogenesis )

Members (1): GPI